MNXR121287: reaction in the MetaNetX namespace

Reaction: C-terminal S-carboxamide-L-cysteinyl residue + ATP = S-cyanate-L-cysteinyl residue + ADP + phosphate
Not balanced or not checked.
Compounds:
- C-terminal S-carboxamide-L-cysteinyl residue (MNXM147988; chebi:139126), C4H6N2O3S*, charge -1, SMILES [*]N[C@@H](CSC(N)=O)C(=O)[O-]
- ATP (MNXM3; chebi:30616), C10H12N5O13P3, charge -4, SMILES NC1=NC=NC2=C1N=CN2[C@@H]1O[C@H](COP(=O)([O-])OP(=O)([O-])OP(=O)([O-])[O-])[C@@H](O)[C@H]1O
- S-cyanate-L-cysteinyl residue (MNXM166790; chebi:139127), C4H4N2O2S*, charge -1, SMILES [*]N[C@@H](CSC#N)C(=O)[O-]
- ADP (MNXM40333; chebi:456216), C10H12N5O10P2, charge -3, SMILES NC1=NC=NC2=C1N=CN2[C@@H]1O[C@H](COP(=O)([O-])OP(=O)([O-])[O-])[C@@H](O)[C@H]1O
- phosphate (MNXM9; chebi:43474), HO4P, charge -2, SMILES [H]OP(=O)([O-])[O-]
EC numbers: 4.2.1.M8

The same reaction in each source database:
- MetaCyc RXN-17943: a [HypE hydrogenase maturation protein]-S-carbamoyl-L-cysteine + ATP => a [HypE hydrogenase maturation protein]-S-cyanyl-L-cysteine + ADP + phosphate + H+
- ModelSEED rxn40504: ATP + HypE-S-carboxamide = ADP + Phosphate + H+ + HypE-S-cyanate
